A drug

Properties:
Formula: C17H8Cl2F8N2O3
Exact mass: 509.9784
Mol weight: 511.15

Efficacy:
Antiparasitic (veterinary), Insecticide (veterinary), Chitin synthesis inhibitor

The drug described above: Lufenuron (USP/INN)
KEGG drug D08150
Also called: Program [veterinary] (TN)

Comment:
Benzoyl phenylurea derivative
veterinary medicine
Same as: C18434

Cross-references:
CAS: 103055-07-8
PubChem: 96024840
ChEBI: 39384
LigandBox: D08150
J-GLOBAL: J481.190I
